acetyl-CoA:D-glucosamine-6-phosphate N-acetyltransferase
KEGG reaction R02058

Equation
Acetyl-CoA + D-Glucosamine 6-phosphate <=> CoA + N-Acetyl-D-glucosamine 6-phosphate

Compounds
- CoA (C00010, C21H36N7O16P3S)
- Acetyl-CoA (C00024, C23H38N7O17P3S)
- D-Glucosamine 6-phosphate (C00352, C6H14NO8P)
- N-Acetyl-D-glucosamine 6-phosphate (C00357, C8H16NO9P)

Substrate-product pairs
- CoA / Acetyl-CoA (RC00004)
- D-Glucosamine 6-phosphate / N-Acetyl-D-glucosamine 6-phosphate (RC00166)

Pathways
- Amino sugar and nucleotide sugar metabolism (map00520)
- Metabolic pathways (map01100)
- Biosynthesis of nucleotide sugars (map01250)

Modules
- UDP-GlcNAc biosynthesis, eukaryotes, Fru-6P => UDP-GlcNAc (M00892)

Enzymes
- glucosamine-phosphate N-acetyltransferase (EC 2.3.1.4)

Orthologs
- glucosamine-phosphate N-acetyltransferase (GNPNAT1, GNA1, K00621): human GNPNAT1; budding yeast GNA1; Arabidopsis GNA1

Cross-references
- RHEA: 10295
